MNXR180452: Aspartate Transaminase

Reaction: 2-oxoglutarate (MNXM1368744) + Mitochindrial Aspartate (MNXM531952) = oxaloacetate (MNXM46) + L-glutamate (MNXM741173)
Not balanced or not checked.
Compounds:
- 2-oxoglutarate (MNXM1368744; chebi:16810), C5H4O5, charge -2, SMILES O=C([O-])CCC(=O)C(=O)[O-]
- Mitochindrial Aspartate (MNXM531952; seedM:cpd29974)
- oxaloacetate (MNXM46; chebi:16452), C4H2O5, charge -2, SMILES O=C([O-])CC(=O)C(=O)[O-]
- L-glutamate (MNXM741173; chebi:29985), C5H8NO4, charge -1, SMILES [NH3+][C@@H](CCC(=O)[O-])C(=O)[O-]
EC numbers: 2.6.1.1 (aspartate transaminase)

The same reaction in each source database:
- ModelSEED rxn33947 (Aspartate Transaminase; JM_Cre_270): L-Glutamate + Oxaloacetate = 2-Oxoglutarate + Mitochindrial Aspartate
